Ptch1
Organism: Mus musculus
Protein name: Protein patched homolog 1

Ligands in cell-cell communication lists:
- Ihh (Indian hedgehog protein): listed by Baccin 2020, Cain 2020, CellTalkDB, ConnectomeDB2025, NicheNet v1, OmniPath ligrecextra, Skelly 2018, Yuzwa 2016; inhibition; secreted ligand; curators' verdict: not expressed; PMID 11517919, 19252479, 10050855, 8662546, 9811851, 19399989, 11562786, 20083481, 29274272, 23331499
- Shh (Sonic hedgehog protein): listed by Baccin 2020, Cain 2020, CellTalkDB, ConnectomeDB2025, NicheNet v1, OmniPath ligrecextra, Skelly 2018, Yuzwa 2016; inhibition; secreted ligand; curators' verdict: not expressed; PMID 30139912, 31054872, 10050855, 9811851, 30613383, 29954986, 20083481, 16867986, 31555730, 31127104, 29995851, 19561609, 16282375, 14556242, 15618519, 31548691, 27647915, 21339334, 23331499, 8906787
- Dhh (Desert hedgehog protein): listed by Baccin 2020, Cain 2020, ConnectomeDB2025, NicheNet v1, OmniPath ligrecextra, Skelly 2018, Yuzwa 2016; predicted; stimulation; secreted ligand; curators' verdict: correct; PMID 10050855, 9811851, 8906787, 19399989, 20083481, 23331499
- Adam17 (Disintegrin and metalloproteinase domain-containing protein 17): listed by NicheNet v1; predicted
- Col18a1 (Collagen alpha-1(XVIII) chain): listed by NicheNet v1; predicted
- H2-Bl: listed by NicheNet v1; predicted
- Itga4 (Integrin alpha-4): listed by NicheNet v1; predicted
- Itgb1 (Integrin beta-1): listed by NicheNet v1; predicted
- Itgb2 (Integrin beta-2): listed by NicheNet v1; predicted
- Itgb7 (Integrin beta-7): listed by NicheNet v1; predicted
- Ntn1 (Netrin-1): listed by NicheNet v1; predicted
- Ntn3 (Netrin-3): listed by NicheNet v1; predicted
- Plxnb2 (Plexin-B2): listed by NicheNet v1; predicted
- Scube2 (Signal peptide, CUB and EGF-like domain-containing protein 2): listed by ConnectomeDB2025; inferred from the human pair; PMID 19480626
- Slit2 (Slit homolog 2 protein): listed by NicheNet v1; predicted